Reaction: a long-chain fatty acid (MNXM726854) + CoA (MNXM727276) = a long-chain fatty acyl-CoA (MNXM734221) + H2O (WATER)
Not balanced or not checked.

The same reaction in each source database:
- MetaCyc: a long-chain fatty acyl-CoA + H2O => a long-chain fatty acid + coenzyme A + H+
- ModelSEED: H2O + Long-Chain-Acyl-CoAs = CoA + H+ + Long-Chain-Fatty-Acids

Names: palmitoyl-CoA hydrolase
EC numbers: 3.1.2.2 (palmitoyl-CoA hydrolase)
Source identifiers: MetaCyc RXN-16395, ModelSEED rxn48463
MetaNetX MNXR120053
